Curated chemical-gene interactions, Comparative Toxicogenomics Database
Organism: Rattus norvegicus

Effects on cell and tissue processes:
- the compound analog results in increased negative regulation of response to wounding, in Liver (PMID 31932644)
- [the compound analog results in increased negative regulation of response to wounding] which results in decreased expression of ACTA2 mRNA, in Liver (PMID 31932644)
- [the compound analog results in increased negative regulation of response to wounding] which results in decreased expression of ACTA2 protein, in Liver (PMID 31932644)
- [the compound analog results in increased negative regulation of response to wounding] which results in decreased expression of COL1A1 mRNA, in Liver (PMID 31932644)
- [the compound analog results in increased negative regulation of response to wounding] which results in decreased expression of COL1A1 protein, in Liver (PMID 31932644)
- [the compound analog results in increased negative regulation of response to wounding] which results in decreased expression of ITGAV mRNA, in Liver (PMID 31932644)
- [the compound analog results in increased negative regulation of response to wounding] which results in decreased expression of ITGAV protein, in Liver (PMID 31932644)
- [the compound analog results in increased negative regulation of response to wounding] which results in decreased expression of TGFB1 mRNA, in Liver (PMID 31932644)
- [the compound analog results in increased negative regulation of response to wounding] which results in decreased expression of TGFB1 protein, in Liver (PMID 31932644)
- [the compound analog results in increased negative regulation of response to wounding] which results in increased negative regulation of SMAD protein signal transduction, in Liver (PMID 31932644)

Compound: bifendate (MeSH C465548)
